2,4,4',5-tetrachlorobiphenyl
Rattus norvegicus, Comparative Toxicogenomics Database, MeSH C541132

2,4,4',5-tetrachlorobiphenyl results in increased expression of mRNA:
- Cyp1a1, Cyp1b1 (PMID 25654323)

2,4,4',5-tetrachlorobiphenyl results in increased activity of protein:
- Ahr (PMID 25654323)
